VMA7 (SGD:S000003252)
Organism: Saccharomyces cerevisiae S288C
Type: Gene Ontology causal activity model

Annotated activities:
- VMA7 acts in vacuolar acidification [author statement supported by traceable reference: PMID 9442887]
- VMA7 has proton-transporting ATPase activity, rotational mechanism [author statement supported by traceable reference: PMID 9442887]
Other statements:
- VMA7 (located in fungal-type vacuole membrane) [high throughput direct assay: PMID 26928762]
- VMA7 (part of vacuolar proton-transporting V-type ATPase, V1 domain) [author statement supported by traceable reference: PMID 10224039]